Transport, eyespot in Chlamydomonas reinhardtii
Subsystem of iRC1080, a genome-scale metabolic model of Chlamydomonas reinhardtii. It holds 12 reactions.

1. Acetyl-CoA transport (eyespot)
   Acetyl-CoA [chloroplast] ⇌ Acetyl-CoA [eyespot]
   MetaNetX MNXR95223

2. Acetate transport, eyespot
   Acetate [chloroplast] ⇌ Acetate [eyespot]
   Rhea 27817, 27814; MetaNetX MNXR95431

3. CoA transport (eyespot)
   CoA [chloroplast] ⇌ CoA [eyespot]
   MetaNetX MNXR96815

4. Water transport, eyespot
   H2O [chloroplast] ⇌ H2O [eyespot]
   Rhea 29668, 29669; MetaNetX MNXR98641

5. Hexadecanoate (n-C16:0) transport, eyespot
   Hexadecanoate (n-C16:0) [chloroplast] ⇌ Hexadecanoate (n-C16:0) [eyespot]
   Rhea 45257, 45256; MetaNetX MNXR99101

6. Hydrogen transport, eyespot
   H+ [chloroplast] ⇌ H+ [eyespot]
   Rhea 34980, 34981; MetaNetX MNXR100765

7. Nadh transport, eyespot
   NADH [chloroplast] ⇌ NADH [eyespot]
   MetaNetX MNXR101881

8. Nadph transport, eyespot
   NADPH [chloroplast] ⇌ NADPH [eyespot]
   MetaNetX MNXR101894

9. Nadp transport, eyespot
   NADP+ [chloroplast] ⇌ NADP+ [eyespot]
   MetaNetX MNXR101896

10. Nad transport, eyespot
   NAD+ [chloroplast] ⇌ NAD+ [eyespot]
   MetaNetX MNXR101900

11. Palmitoyl-CoA transport (eyespot)
   Palmitoyl-CoA (n-C16:0CoA) [chloroplast] ⇌ Palmitoyl-CoA (n-C16:0CoA) [eyespot]
   MetaNetX MNXR103046

12. Retinal transport (eyespot)
   All-trans-Retinal [chloroplast] ⇌ All-trans-Retinal [eyespot]
   MetaNetX MNXR104005